# cytochrome P450 monooxygenase (MAX1, UniProt B9DFU2)

Organism: Arabidopsis thaliana
Cofactors: Heme
EC: 1.14.-.-

## Function
Cytochrome P450 monooxygenase is theorized to catalyze the fourth reaction in the 5-deoxystrigol biosynthesis whereby carlactone is conveted into carlactone carboxylate. It requires heme as a cofactor. This enzyme could possibly also catalyze the fifth reaction in which 5-deoxystrigol is made.

## Reactions catalysed
carlactone + Oxygen + oxidized electron acceptor => carlactone carboxylate + Hydrogen Ion + reduced electron acceptor
carlactone carboxylate + oxidized electron acceptor + Hydrogen Ion => 5-deoxystrigol + reduced electron acceptor